MNXR121390: reaction in the MetaNetX namespace

Reaction: [(1->4)-beta-D-glucosyl]n-1-(1->4)-D-glucono-1,5-lactone (MNXM163702) + H2O (WATER) = [(1->4)-beta-D-glucosyl]n-1-(1->4)-D-gluconate (MNXM166722)
Not balanced or not checked.
Compounds:
- [(1->4)-beta-D-glucosyl]n-1-(1->4)-D-glucono-1,5-lactone (MNXM163702; metacycM:Cellulose-D-glucono-1-5-lactone), C24H39O20*, charge 0, SMILES [*][C@H]1[C@H](O)[C@@H](O)[C@H](O[C@H]2[C@H](O)[C@@H](O)[C@H](O[C@H]3[C@H](O)[C@@H](O)[C@H](O[C@H]4[C@H](O)[C@@H](O)C(=O)O[C@@H]4CO)O[C@@H]3CO)O[C@@H]2CO)O[C@@H]1CO
- H2O (WATER; mnx:WATER), H2O, charge 0, SMILES [H]O[H]
- [(1->4)-beta-D-glucosyl]n-1-(1->4)-D-gluconate (MNXM166722; metacycM:Cellulose-D-Gluconate), C24H40O21*, charge -1, SMILES [*][C@H]1[C@H](O)[C@@H](O)[C@H](O[C@H]2[C@H](O)[C@@H](O)[C@H](O[C@H]3[C@H](O)[C@@H](O)[C@H](O[C@@H]([C@H](O)[C@@H](O)C(=O)[O-])[C@H](O)CO)O[C@@H]3CO)O[C@@H]2CO)O[C@@H]1CO

The same reaction in each source database:
- MetaCyc RXN-18077: [(1->4)-beta-D-glucosyl]n-1-(1->4)-D-glucono-1,5-lactone + H2O => [(1->4)-beta-D-glucosyl]n-1-(1->4)-D-gluconate + H+
- ModelSEED rxn41189: H2O + Cellulose-D-glucono-1-5-lactone = H+ + Cellulose-D-Gluconate
